MNXR185992: reaction in the MetaNetX namespace

Reaction: 2'-N,N-dihydroxynocardicin C = H(+) + nocardicin A + H2O
Mass and charge balanced.

The same reaction in each source database:
- Rhea 82043: 2'-N,N-dihydroxynocardicin C = nocardicin A + H2O + H(+)
- ModelSEED rxn44902: 2'-N,N-dihydroxy-nocardicin c = H2O + Nocardicin A
